One subsystem of iLJ478, a genome-scale metabolic model of Thermotoga maritima MSB8: 8 reactions and 9 genes.

- 2 ATP + L-Glutamine + H2O + Bicarbonate => 2 ADP + Carbamoyl phosphate + L-Glutamate + 2 H+ + Phosphate in the cytosol. Carbamoyl-phosphate synthase (glutamine-hydrolysing) (EC 6.3.5.5), encoded by TM0558 and TM0557.
- L-Aspartate + Carbamoyl phosphate => N-Carbamoyl-L-aspartate + H+ + Phosphate in the cytosol. Aspartate carbamoyltransferase (EC 2.1.3.2), encoded by pyrB [TM1642].
- (S)-Dihydroorotate + H2O <=> N-Carbamoyl-L-aspartate + H+ in the cytosol. Dihydroorotase (EC 3.5.2.3), encoded by pyrC [TM0335].
- (S)-Dihydroorotate + Nicotinamide adenine dinucleotide <=> Nicotinamide adenine dinucleotide - reduced + Orotate in the cytosol. Dihydoorotic acid dehydrogenase (EC 1.3.1.14), encoded by TM0333 and TM0334.
- Orotidine 5'-phosphate + Diphosphate <=> Orotate + 5-Phospho-alpha-D-ribose 1-diphosphate in the cytosol. Orotate phosphoribosyltransferase (EC 2.4.2.10), encoded by pyrE [TM0331].
- ATP + CDP <=> ADP + CTP in the cytosol. Nucleoside-diphosphate kinase (ATP:CDP) (EC 2.7.4.6), no gene assigned.
- H+ + Orotidine 5'-phosphate => CO2 + UMP in the cytosol. Orotidine-5'-phosphate decarboxylase (EC 4.1.1.23), encoded by TM0332.
- ATP + UMP => ADP + UDP in the cytosol. UMP kinase (EC 2.7.4.4, 2.7.4.22, 2.7.4.14), encoded by cmk [TM1443].

Genes: TM0558, TM0557, pyrC, TM0333, TM0334, pyrB, TM0332, pyrE, cmk

Subsystem: Pyrimidine Biosynthesis